Regulon: licR regulon
Species: Bacillus subtilis 168
Database: SubtiWiki
Description: transcriptional activator, PRD-type
Regulator gene: transcriptional activator of the lichenan operon
Function: regulation of lichenan utilization
Locus: BSU_38600

Activated targets (4):
Operon licB-licC-licA-licH
  - licB (BSU_38590), lichenan-specific PTS, EIIB component
  - licC (BSU_38580), lichenan-specific lichenan-specific PTS, EIIC component
  - licA (BSU_38570), lichenan-specific PTS, EIIA component
  - licH (BSU_38560), 6-phospho-beta-glucosidase
